ModelSEED biochemistry: EC 3.6.3 (part 1 of 11)

925 reactions.

H2O [inside] + ATP [inside] + Ca2+ [inside] => ADP [inside] + Phosphate [inside] + Ca2+ [outside] + H+ [inside]
  TRANS-RXN-194.ce, rxn05513; EC 3.6.3.-, 3.6.3.8, 7.2.2.h; dG'0 -6.3 +/- 0.1 kcal/mol (eQuilibrator); MetaCyc 3.6.3.8-RXN, TRANS-RXN-194; Rhea 18105, 18106, 18107, 18108; also called ATP phosphohydrolase (Ca2+-transporting); ATPase; Ca(2+)-transporting ATPase; Ca-ATPase
H2O [inside] + ATP [inside] + Cu2+ [inside] => ADP [inside] + Phosphate [inside] + Cu2+ [outside] + H+ [inside]
  Copper-transporting ATPase, rxn05528; EC 3.6.3.-, 3.6.3.4, 3.A.3.-.-; dG'0 -6.3 +/- 0.1 kcal/mol (eQuilibrator); MetaCyc 3.6.3.4-RXN, TRANS-RXN-178; BiGG CU1abcpp, CU2abcpp, Cut1; Rhea 10376, 10377, 10378, 10379; also called 3.6.3.4-RXN.cd; ATP phosphohydrolase (Cu2+-exporting); Copper (Cu +1) ABC transporter; Copper (Cu+2) ABC transporter
H2O [inside] + ATP [inside] + Cu2+ [inside] => ADP [inside] + Phosphate [inside] + Cu2+ [outside] + H+ [inside]
  TRANS-RXN0-207.cp, rxn08271; EC 3.6.3.-, 3.6.3.4, 3.A.3.-.-; dG'0 -6.3 +/- 0.1 kcal/mol (eQuilibrator); MetaCyc 3.6.3.4-RXN, TRANS-RXN-178; BiGG CU1abcpp, CU2abcpp, Cut1; Rhea 10376, 10377, 10378, 10379; also called 3.6.3.4-RXN.cd; ATP phosphohydrolase (Cu2+-exporting); Copper (Cu +1) ABC transporter; Copper (Cu+2) ABC transporter; obsolete duplicate of rxn05528, rxn27349, rxn29072, rxn39047
H2O [inside] + ATP [inside] + GSH [inside] => ADP [inside] + Phosphate [inside] + GSH [outside] + H+ [inside]
  RXN0-21.cp, rxn08675; EC 3.6.3.M9; dG'0 -6.3 +/- 0.1 kcal/mol (eQuilibrator); MetaCyc RXN0-21; BiGG GTHRDabc, GTHRDabc2pp; Rhea 29787, 29788, 29789, 29790; also called Glutathione export via ABC system; glutathione export via ABC system
H+ [outside] + L-Idonate [outside] <=> H+ [inside] + L-Idonate [inside]
  TRANS-RXN-181A.cp, rxn08742; EC 3.6.3.-; MetaCyc TRANS-RXN-181A; BiGG IDONt2, IDONt2r, IDONt2rpp; Rhea 29571, 29572, 29573, 29574; also called L-idonate transport via proton symport, reversible; L-iodonate:proton symport
H+ [outside] + L-Idonate [outside] <=> H+ [inside] + L-Idonate [inside]
  L-idonate transport via proton symport, reversible, rxn10167; EC 3.6.3.-; MetaCyc TRANS-RXN-181A; BiGG IDONt2, IDONt2r, IDONt2rpp; Rhea 29571, 29572, 29573, 29574; also called L-iodonate:proton symport; TRANS-RXN-181A.cp; obsolete duplicate of rxn08742
H2O [inside] + ATP [inside] + Ca2+ [outside] => ADP [inside] + Phosphate [inside] + Ca2+ [inside] + H+ [inside]
  calcium transport via ABC system, rxn10447; EC 3.6.3.-; dG'0 -6.3 +/- 0.1 kcal/mol (eQuilibrator); MetaCyc TRANS-RXN-193; BiGG CA2abc; also called TRANS-RXN-193.cd; TRANS-RXN-193.ce
H2O [inside] + ATP [inside] + GSH [inside] => ADP [inside] + Phosphate [inside] + GSH [outside] + H+ [inside]
  Glutathione export via ABC system, rxn13712; EC 3.6.3.M9; dG'0 -6.3 +/- 0.1 kcal/mol (eQuilibrator); MetaCyc RXN0-21; BiGG GTHRDabc, GTHRDabc2pp; Rhea 29787, 29788, 29789, 29790; also called RXN0-21.cp; obsolete duplicate of rxn08675
H2O [inside] + ATP [inside] + glucosyl-oleandomycin [inside] => ADP [inside] + Phosphate [inside] + H+ [inside] + glucosyl-oleandomycin [outside]
  glucosyl-oleandomycin-exporting ATPase, rxn18782; EC 3.6.3.-, 3.6.3.44, 7.6.2.2; dG'0 -6.3 +/- 0.1 kcal/mol (eQuilibrator); MetaCyc 3.6.3.44-RXN, TRANS-RXN-220; also called ATP phosphohydrolase (steroid-exporting); ATP phosphohydrolase (xenobiotic-exporting); MDR protein; P-glycoprotein
H2O [inside] + ATP [inside] + CPD1G-1344 [inside] => ADP [inside] + Phosphate [inside] + H+ [inside] + CPD1G-1344 [outside]
  trehalose-mono-mycolate transport, rxn26558; EC 3.6.3.-; dG'0 -6.3 +/- 0.1 kcal/mol (eQuilibrator); MetaCyc RXN1G-137
H2O [inside] + ATP [inside] + trehalose-cis-methoxy-mono-mycolate [inside] => ADP [inside] + Phosphate [inside] + H+ [inside] + trehalose-cis-methoxy-mono-mycolate [outside]
  trehalose-cis-methoxy-mono-mycolate transport, rxn26663; EC 3.6.3.-; dG'0 -6.3 +/- 0.1 kcal/mol (eQuilibrator); MetaCyc RXN1G-470
H2O [inside] + ATP [inside] + trehalose-trans-methoxy-mono-mycolate [inside] => ADP [inside] + Phosphate [inside] + H+ [inside] + trehalose-trans-methoxy-mono-mycolate [outside]
  trehalose-trans-methoxy-mono-mycolate transport, rxn26665; EC 3.6.3.-; dG'0 -6.3 +/- 0.1 kcal/mol (eQuilibrator); MetaCyc RXN1G-472
H2O [inside] + ATP [inside] + trehalose-cis-keto-mono-mycolate [inside] => ADP [inside] + Phosphate [inside] + H+ [inside] + trehalose-cis-keto-mono-mycolate [outside]
  trehalose-cis-keto-mono-mycolate transport, rxn26666; EC 3.6.3.-; dG'0 -6.3 +/- 0.1 kcal/mol (eQuilibrator); MetaCyc RXN1G-473
H2O [inside] + ATP [inside] + trehalose-trans-keto-mono-mycolate [inside] => ADP [inside] + Phosphate [inside] + H+ [inside] + trehalose-trans-keto-mono-mycolate [outside]
  trehalose-trans-keto-mono-mycolate transport, rxn26667; EC 3.6.3.-; dG'0 -6.3 +/- 0.1 kcal/mol (eQuilibrator); MetaCyc RXN1G-474
H2O [inside] + ATP [inside] + Cu2+ [inside] => ADP [inside] + Phosphate [inside] + Cu2+ [outside] + H+ [inside]
  TRANS-RXN-178.cd, rxn27349; EC 3.6.3.-, 3.6.3.4, 3.A.3.-.-; dG'0 -6.3 +/- 0.1 kcal/mol (eQuilibrator); MetaCyc 3.6.3.4-RXN, TRANS-RXN-178; BiGG CU1abcpp, CU2abcpp, Cut1; Rhea 10376, 10377, 10378, 10379; also called 3.6.3.4-RXN.cd; ATP phosphohydrolase (Cu2+-exporting); Copper (Cu +1) ABC transporter; Copper (Cu+2) ABC transporter; obsolete duplicate of rxn05528, rxn08271, rxn29072, rxn39047
H2O [inside] + ATP [inside] + Ca2+ [outside] => ADP [inside] + Phosphate [inside] + Ca2+ [inside] + H+ [inside]
  TRANS-RXN-193.cd, rxn27351; EC 3.6.3.-; dG'0 -6.3 +/- 0.1 kcal/mol (eQuilibrator); MetaCyc TRANS-RXN-193; BiGG CA2abc; also called TRANS-RXN-193.ce; calcium transport via ABC system; obsolete duplicate of rxn10447, rxn37862
H2O [inside] + ATP [inside] + Ca2+ [inside] => ADP [inside] + Phosphate [inside] + Ca2+ [outside] + H+ [inside]
  TRANS-RXN-194.cr, rxn27352; EC 3.6.3.-, 3.6.3.8, 7.2.2.h; dG'0 -6.3 +/- 0.1 kcal/mol (eQuilibrator); MetaCyc 3.6.3.8-RXN, TRANS-RXN-194; Rhea 18105, 18106, 18107, 18108; also called ATP phosphohydrolase (Ca2+-transporting); ATPase; Ca(2+)-transporting ATPase; Ca-ATPase; obsolete duplicate of rxn05513, rxn27353, rxn27615, rxn35678
H2O [inside] + ATP [inside] + Ca2+ [inside] => ADP [inside] + Phosphate [inside] + Ca2+ [outside] + H+ [inside]
  TRANS-RXN-194.cv, rxn27353; EC 3.6.3.-, 3.6.3.8, 7.2.2.h; dG'0 -6.3 +/- 0.1 kcal/mol (eQuilibrator); MetaCyc 3.6.3.8-RXN, TRANS-RXN-194; Rhea 18105, 18106, 18107, 18108; also called ATP phosphohydrolase (Ca2+-transporting); ATPase; Ca(2+)-transporting ATPase; Ca-ATPase; obsolete duplicate of rxn05513, rxn27352, rxn27615, rxn35678
H2O [inside] + ATP [inside] + Ca2+ [inside] => ADP [inside] + Phosphate [inside] + Ca2+ [outside] + H+ [outside]
  3.6.3.8-RXN.ce, rxn27614; EC 3.6.3.-, 3.6.3.8; dG'0 -6.3 +/- 0.1 kcal/mol (eQuilibrator); also called TRANS-RXN-191.cr; TRANS-RXN-192.cg
H2O [inside] + ATP [inside] + Ca2+ [inside] => ADP [inside] + Phosphate [inside] + Ca2+ [outside] + H+ [inside]
  Calcium-translocating P-type ATPase, rxn27615; EC 3.6.3.-, 3.6.3.8, 7.2.2.h; dG'0 -6.3 +/- 0.1 kcal/mol (eQuilibrator); MetaCyc 3.6.3.8-RXN, TRANS-RXN-194; Rhea 18105, 18106, 18107, 18108; also called ATP phosphohydrolase (Ca2+-transporting); ATPase; Ca(2+)-transporting ATPase; Ca-ATPase; obsolete duplicate of rxn05513, rxn27352, rxn27353, rxn35678
H2O [inside] + ATP [inside] + Cu2+ [inside] => ADP [inside] + Phosphate [inside] + Cu2+ [outside] + H+ [inside]
  TRANS-RXN-181.ce, rxn29072; EC 3.6.3.-, 3.6.3.4, 3.A.3.-.-; dG'0 -6.3 +/- 0.1 kcal/mol (eQuilibrator); MetaCyc 3.6.3.4-RXN, TRANS-RXN-178; BiGG CU1abcpp, CU2abcpp, Cut1; Rhea 10376, 10377, 10378, 10379; also called 3.6.3.4-RXN.cd; ATP phosphohydrolase (Cu2+-exporting); Copper (Cu +1) ABC transporter; Copper (Cu+2) ABC transporter; obsolete duplicate of rxn05528, rxn08271, rxn27349, rxn39047
H2O [inside] + ATP [inside] + Ca2+ [inside] => ADP [inside] + Phosphate [inside] + Ca2+ [outside] + H+ [outside]
  TRANS-RXN-191.cr, rxn29073; EC 3.6.3.-, 3.6.3.8; dG'0 -6.3 +/- 0.1 kcal/mol (eQuilibrator); also called 3.6.3.8-RXN.ce; TRANS-RXN-192.cg; obsolete duplicate of rxn27614, rxn29074
H2O [inside] + ATP [inside] + Ca2+ [inside] => ADP [inside] + Phosphate [inside] + Ca2+ [outside] + H+ [outside]
  TRANS-RXN-192.cg, rxn29074; EC 3.6.3.-, 3.6.3.8; dG'0 -6.3 +/- 0.1 kcal/mol (eQuilibrator); also called 3.6.3.8-RXN.ce; TRANS-RXN-191.cr; obsolete duplicate of rxn27614, rxn29073
H2O [inside] + ATP [inside] + Ca2+ [inside] => ADP [inside] + Phosphate [inside] + Ca2+ [outside] + H+ [inside]
  sarco(endo)plasmic reticulum Ca2+-ATPase, rxn35678; EC 3.6.3.-, 3.6.3.8, 7.2.2.h; dG'0 -6.3 +/- 0.1 kcal/mol (eQuilibrator); MetaCyc 3.6.3.8-RXN, TRANS-RXN-194; Rhea 18105, 18106, 18107, 18108; also called ATP phosphohydrolase (Ca2+-transporting); ATPase; Ca(2+)-transporting ATPase; Ca-ATPase; obsolete duplicate of rxn05513, rxn27352, rxn27353, rxn27615
H2O [inside] + ATP [inside] + Ca2+ [outside] => ADP [inside] + Phosphate [inside] + Ca2+ [inside] + H+ [inside]
  TRANS-RXN-193.ce, rxn37862; EC 3.6.3.-; dG'0 -6.3 +/- 0.1 kcal/mol (eQuilibrator); MetaCyc TRANS-RXN-193; BiGG CA2abc; also called TRANS-RXN-193.cd; calcium transport via ABC system; obsolete duplicate of rxn10447, rxn27351
H2O [inside] + ATP [inside] + Cu2+ [inside] => ADP [inside] + Phosphate [inside] + Cu2+ [outside] + H+ [inside]
  Copper (Cu+2) ABC transporter (periplasm), rxn39047; EC 3.6.3.-, 3.6.3.4, 3.A.3.-.-; dG'0 -6.3 +/- 0.1 kcal/mol (eQuilibrator); MetaCyc 3.6.3.4-RXN, TRANS-RXN-178; BiGG CU1abcpp, CU2abcpp, Cut1; Rhea 10376, 10377, 10378, 10379; also called 3.6.3.4-RXN.cd; ATP phosphohydrolase (Cu2+-exporting); Copper (Cu +1) ABC transporter; Copper (Cu+2) ABC transporter; obsolete duplicate of rxn05528, rxn08271, rxn27349, rxn29072
H2O [inside] + ATP [inside] + Phospholipids [inside] => ADP [inside] + Phosphate [inside] + H+ [inside] + Phospholipids [outside]
  Mg2+-ATPase, rxn18188; EC 3.6.3.1, 7.6.2.1; dG'0 -6.3 +/- 0.1 kcal/mol (eQuilibrator); MetaCyc 3.6.3.1-RXN; also called ATP phosphohydrolase (phospholipid-flipping); aminophospholipid-transporting ATPase; flippase; phospholipid-translocating ATPase
H2O [inside] + ATP [inside] + 1,2-(9Z,12Z,15Z-octadecatrienoyl)-sn-glycero-3-phosphocholine [inside] => ADP [inside] + Phosphate [inside] + H+ [inside] + 1,2-(9Z,12Z,15Z-octadecatrienoyl)-sn-glycero-3-phosphocholine [outside]
  Mg2+-ATPase, rxn18189; EC 3.6.3.1; dG'0 -6.3 +/- 0.1 kcal/mol (eQuilibrator); MetaCyc 3.6.3.1-RXN; also called ATP phosphohydrolase (phospholipid-flipping); aminophospholipid-transporting ATPase; flippase; phospholipid-translocating ATPase
H2O [inside] + ATP [inside] + 1,2-dihexadecanoyl-sn-glycero-3-phosphocholine [inside] => ADP [inside] + Phosphate [inside] + H+ [inside] + 1,2-dihexadecanoyl-sn-glycero-3-phosphocholine [outside]
  Mg2+-ATPase, rxn18190; EC 3.6.3.1; dG'0 -6.3 +/- 0.1 kcal/mol (eQuilibrator); MetaCyc 3.6.3.1-RXN; Rhea 66340, 66341, 66342, 66343; also called ATP phosphohydrolase (phospholipid-flipping); aminophospholipid-transporting ATPase; flippase; phospholipid-translocating ATPase
H2O [inside] + ATP [inside] + 1-Palmitoylglycerol 3-phosphate [inside] => ADP [inside] + Phosphate [inside] + H+ [inside] + 1-Palmitoylglycerol 3-phosphate [outside]
  Mg2+-ATPase, rxn18191; EC 3.6.3.1; dG'0 -6.3 +/- 0.1 kcal/mol (eQuilibrator); MetaCyc 3.6.3.1-RXN; also called ATP phosphohydrolase (phospholipid-flipping); aminophospholipid-transporting ATPase; flippase; phospholipid-translocating ATPase
H2O [inside] + ATP [inside] + 2,3-Bis-O-(geranylgeranyl)glycerol 1-phosphate [inside] => ADP [inside] + Phosphate [inside] + H+ [inside] + 2,3-Bis-O-(geranylgeranyl)glycerol 1-phosphate [outside]
  Mg2+-ATPase, rxn18192; EC 3.6.3.1; dG'0 -6.3 +/- 0.1 kcal/mol (eQuilibrator); MetaCyc 3.6.3.1-RXN; also called ATP phosphohydrolase (phospholipid-flipping); aminophospholipid-transporting ATPase; flippase; phospholipid-translocating ATPase
H2O [inside] + ATP [inside] + CDP-2,3-bis-O-(geranylgeranyl)-sn-glycerol [inside] => ADP [inside] + Phosphate [inside] + H+ [inside] + CDP-2,3-bis-O-(geranylgeranyl)-sn-glycerol [outside]
  Mg2+-ATPase, rxn18193; EC 3.6.3.1; dG'0 -6.3 +/- 0.1 kcal/mol (eQuilibrator); MetaCyc 3.6.3.1-RXN; also called ATP phosphohydrolase (phospholipid-flipping); aminophospholipid-transporting ATPase; flippase; phospholipid-translocating ATPase
H2O [inside] + ATP [inside] + AIP [inside] => ADP [inside] + Phosphate [inside] + H+ [inside] + AIP [outside]
  Mg2+-ATPase, rxn18194; EC 3.6.3.1; dG'0 -6.3 +/- 0.1 kcal/mol (eQuilibrator); MetaCyc 3.6.3.1-RXN; also called ATP phosphohydrolase (phospholipid-flipping); aminophospholipid-transporting ATPase; flippase; phospholipid-translocating ATPase
H2O [inside] + ATP [inside] + AI [inside] => ADP [inside] + Phosphate [inside] + H+ [inside] + AI [outside]
  Mg2+-ATPase, rxn18195; EC 3.6.3.1; dG'0 -6.3 +/- 0.1 kcal/mol (eQuilibrator); MetaCyc 3.6.3.1-RXN; also called ATP phosphohydrolase (phospholipid-flipping); aminophospholipid-transporting ATPase; flippase; phospholipid-translocating ATPase
H2O [inside] + ATP [inside] + C20-C25 archaetidylinositol [inside] => ADP [inside] + Phosphate [inside] + H+ [inside] + C20-C25 archaetidylinositol [outside]
  Mg2+-ATPase, rxn18196; EC 3.6.3.1; dG'0 -6.3 +/- 0.1 kcal/mol (eQuilibrator); MetaCyc 3.6.3.1-RXN; also called ATP phosphohydrolase (phospholipid-flipping); aminophospholipid-transporting ATPase; flippase; phospholipid-translocating ATPase
H2O [inside] + ATP [inside] + C25, C25 diether lipid [inside] => ADP [inside] + Phosphate [inside] + H+ [inside] + C25, C25 diether lipid [outside]
  Mg2+-ATPase, rxn18197; EC 3.6.3.1; dG'0 -6.3 +/- 0.1 kcal/mol (eQuilibrator); MetaCyc 3.6.3.1-RXN; also called ATP phosphohydrolase (phospholipid-flipping); aminophospholipid-transporting ATPase; flippase; phospholipid-translocating ATPase
H2O [inside] + ATP [inside] + 1-palmitoyl-2-vernoloyl-phosphatidylcholine [inside] => ADP [inside] + Phosphate [inside] + H+ [inside] + 1-palmitoyl-2-vernoloyl-phosphatidylcholine [outside]
  Mg2+-ATPase, rxn18198; EC 3.6.3.1; dG'0 -6.3 +/- 0.1 kcal/mol (eQuilibrator); MetaCyc 3.6.3.1-RXN; also called ATP phosphohydrolase (phospholipid-flipping); aminophospholipid-transporting ATPase; flippase; phospholipid-translocating ATPase
H2O [inside] + ATP [inside] + phosphatidylserine (dioctadecanoyl, n-C18:0) [inside] => ADP [inside] + Phosphate [inside] + H+ [inside] + phosphatidylserine (dioctadecanoyl, n-C18:0) [outside]
  Mg2+-ATPase, rxn18199; EC 3.6.3.1; dG'0 -6.3 +/- 0.1 kcal/mol (eQuilibrator); MetaCyc 3.6.3.1-RXN; also called ATP phosphohydrolase (phospholipid-flipping); aminophospholipid-transporting ATPase; flippase; phospholipid-translocating ATPase
H2O [inside] + ATP [inside] + 1,2-dipalmitoyl-phosphatidylserine [inside] => ADP [inside] + Phosphate [inside] + H+ [inside] + 1,2-dipalmitoyl-phosphatidylserine [outside]
  Mg2+-ATPase, rxn18200; EC 3.6.3.1; dG'0 -6.3 +/- 0.1 kcal/mol (eQuilibrator); MetaCyc 3.6.3.1-RXN; also called ATP phosphohydrolase (phospholipid-flipping); aminophospholipid-transporting ATPase; flippase; phospholipid-translocating ATPase
H2O [inside] + ATP [inside] + phosphatidylethanolamine (dioctadecanoyl, n-C18:0) [inside] => ADP [inside] + Phosphate [inside] + H+ [inside] + phosphatidylethanolamine (dioctadecanoyl, n-C18:0) [outside]
  Mg2+-ATPase, rxn18201; EC 3.6.3.1; dG'0 -6.3 +/- 0.1 kcal/mol (eQuilibrator); MetaCyc 3.6.3.1-RXN; also called ATP phosphohydrolase (phospholipid-flipping); aminophospholipid-transporting ATPase; flippase; phospholipid-translocating ATPase
H2O [inside] + ATP [inside] + 1,2-dipalmitoyl-phosphatidyl-ethanolamine [inside] => ADP [inside] + Phosphate [inside] + H+ [inside] + 1,2-dipalmitoyl-phosphatidyl-ethanolamine [outside]
  Mg2+-ATPase, rxn18202; EC 3.6.3.1; dG'0 -6.3 +/- 0.1 kcal/mol (eQuilibrator); MetaCyc 3.6.3.1-RXN; also called ATP phosphohydrolase (phospholipid-flipping); aminophospholipid-transporting ATPase; flippase; phospholipid-translocating ATPase
H2O [inside] + ATP [inside] + phosphatidylglycerophosphate (dioctadecanoyl, n-C18:0) [inside] => ADP [inside] + Phosphate [inside] + H+ [inside] + phosphatidylglycerophosphate (dioctadecanoyl, n-C18:0) [outside]
  Mg2+-ATPase, rxn18203; EC 3.6.3.1; dG'0 -6.3 +/- 0.1 kcal/mol (eQuilibrator); MetaCyc 3.6.3.1-RXN; also called ATP phosphohydrolase (phospholipid-flipping); aminophospholipid-transporting ATPase; flippase; phospholipid-translocating ATPase
H2O [inside] + ATP [inside] + 1,2-dipalmitoyl-phosphatidylglycerol-phosphate [inside] => ADP [inside] + Phosphate [inside] + H+ [inside] + 1,2-dipalmitoyl-phosphatidylglycerol-phosphate [outside]
  Mg2+-ATPase, rxn18204; EC 3.6.3.1; dG'0 -6.3 +/- 0.1 kcal/mol (eQuilibrator); MetaCyc 3.6.3.1-RXN; also called ATP phosphohydrolase (phospholipid-flipping); aminophospholipid-transporting ATPase; flippase; phospholipid-translocating ATPase
H2O [inside] + ATP [inside] + phosphatidylglycerol (dioctadecanoyl, n-C18:0) [inside] => ADP [inside] + Phosphate [inside] + H+ [inside] + phosphatidylglycerol (dioctadecanoyl, n-C18:0) [outside]
  Mg2+-ATPase, rxn18205; EC 3.6.3.1; dG'0 -6.3 +/- 0.1 kcal/mol (eQuilibrator); MetaCyc 3.6.3.1-RXN; also called ATP phosphohydrolase (phospholipid-flipping); aminophospholipid-transporting ATPase; flippase; phospholipid-translocating ATPase
H2O [inside] + ATP [inside] + 1-(9Z,12Z-octadecadienoyl)-sn-glycero-3-phosphocholine [inside] => ADP [inside] + Phosphate [inside] + H+ [inside] + 1-(9Z,12Z-octadecadienoyl)-sn-glycero-3-phosphocholine [outside]
  Mg2+-ATPase, rxn18206; EC 3.6.3.1; dG'0 -6.3 +/- 0.1 kcal/mol (eQuilibrator); MetaCyc 3.6.3.1-RXN; also called ATP phosphohydrolase (phospholipid-flipping); aminophospholipid-transporting ATPase; flippase; phospholipid-translocating ATPase
H2O [inside] + ATP [inside] + 1,2-(9Z-octadecenoyl)-sn-glycero-3-phosphocholine [inside] => ADP [inside] + Phosphate [inside] + H+ [inside] + 1,2-(9Z-octadecenoyl)-sn-glycero-3-phosphocholine [outside]
  Mg2+-ATPase, rxn18207; EC 3.6.3.1; dG'0 -6.3 +/- 0.1 kcal/mol (eQuilibrator); MetaCyc 3.6.3.1-RXN; also called ATP phosphohydrolase (phospholipid-flipping); aminophospholipid-transporting ATPase; flippase; phospholipid-translocating ATPase
H2O [inside] + ATP [inside] + 1,2-(9Z,12Z-octadecadienoyl)-sn-glycero-3-phosphocholine [inside] => ADP [inside] + Phosphate [inside] + H+ [inside] + 1,2-(9Z,12Z-octadecadienoyl)-sn-glycero-3-phosphocholine [outside]
  Mg2+-ATPase, rxn18208; EC 3.6.3.1; dG'0 -6.3 +/- 0.1 kcal/mol (eQuilibrator); MetaCyc 3.6.3.1-RXN; also called ATP phosphohydrolase (phospholipid-flipping); aminophospholipid-transporting ATPase; flippase; phospholipid-translocating ATPase
H2O [inside] + ATP [inside] + 1-18:1-2-16:0-phosphatidylglycerol [inside] => ADP [inside] + Phosphate [inside] + H+ [inside] + 1-18:1-2-16:0-phosphatidylglycerol [outside]
  Mg2+-ATPase, rxn18209; EC 3.6.3.1; dG'0 -6.3 +/- 0.1 kcal/mol (eQuilibrator); MetaCyc 3.6.3.1-RXN; also called ATP phosphohydrolase (phospholipid-flipping); aminophospholipid-transporting ATPase; flippase; phospholipid-translocating ATPase
H2O [inside] + ATP [inside] + 1-(9Z-octadecenoyl)-2-(3E-hexadecenoyl)-sn-glycero-3-phospho-(1'-sn-glycerol) [inside] => ADP [inside] + Phosphate [inside] + H+ [inside] + 1-(9Z-octadecenoyl)-2-(3E-hexadecenoyl)-sn-glycero-3-phospho-(1'-sn-glycerol) [outside]
  Mg2+-ATPase, rxn18210; EC 3.6.3.1; dG'0 -6.3 +/- 0.1 kcal/mol (eQuilibrator); MetaCyc 3.6.3.1-RXN; also called ATP phosphohydrolase (phospholipid-flipping); aminophospholipid-transporting ATPase; flippase; phospholipid-translocating ATPase
H2O [inside] + ATP [inside] + 1-(9Z,12Z-octadecadienoyl)-2-(3E-hexadecenoyl)-sn-glycero-3-phospho-(1'-sn-glycerol) [inside] => ADP [inside] + Phosphate [inside] + H+ [inside] + 1-(9Z,12Z-octadecadienoyl)-2-(3E-hexadecenoyl)-sn-glycero-3-phospho-(1'-sn-glycerol) [outside]
  Mg2+-ATPase, rxn18211; EC 3.6.3.1; dG'0 -6.3 +/- 0.1 kcal/mol (eQuilibrator); MetaCyc 3.6.3.1-RXN; also called ATP phosphohydrolase (phospholipid-flipping); aminophospholipid-transporting ATPase; flippase; phospholipid-translocating ATPase
H2O [inside] + ATP [inside] + 1-(9Z,12Z,15Z-octadecatrienoyl)-2-(3E-hexadecenoyl)-sn-glycero-3-phospho-(1'-sn-glycerol) [inside] => ADP [inside] + Phosphate [inside] + H+ [inside] + 1-(9Z,12Z,15Z-octadecatrienoyl)-2-(3E-hexadecenoyl)-sn-glycero-3-phospho-(1'-sn-glycerol) [outside]
  Mg2+-ATPase, rxn18212; EC 3.6.3.1; dG'0 -6.3 +/- 0.1 kcal/mol (eQuilibrator); MetaCyc 3.6.3.1-RXN; also called ATP phosphohydrolase (phospholipid-flipping); aminophospholipid-transporting ATPase; flippase; phospholipid-translocating ATPase
H2O [inside] + ATP [inside] + 1-(9Z,12Z-octadecadienoyl)-2-hexadecanoyl-sn-glycero-3-phospho-(1'-sn-glycerol) [inside] => ADP [inside] + Phosphate [inside] + H+ [inside] + 1-(9Z,12Z-octadecadienoyl)-2-hexadecanoyl-sn-glycero-3-phospho-(1'-sn-glycerol) [outside]
  Mg2+-ATPase, rxn18213; EC 3.6.3.1; dG'0 -6.3 +/- 0.1 kcal/mol (eQuilibrator); MetaCyc 3.6.3.1-RXN; also called ATP phosphohydrolase (phospholipid-flipping); aminophospholipid-transporting ATPase; flippase; phospholipid-translocating ATPase
H2O [inside] + ATP [inside] + 1-(9Z,12Z,15Z-octadecatrienoyl)-2-hexadecanoyl-sn-glycero-3-phospho-(1'-sn-glycerol) [inside] => ADP [inside] + Phosphate [inside] + H+ [inside] + 1-(9Z,12Z,15Z-octadecatrienoyl)-2-hexadecanoyl-sn-glycero-3-phospho-(1'-sn-glycerol) [outside]
  Mg2+-ATPase, rxn18214; EC 3.6.3.1; dG'0 -6.3 +/- 0.1 kcal/mol (eQuilibrator); MetaCyc 3.6.3.1-RXN; also called ATP phosphohydrolase (phospholipid-flipping); aminophospholipid-transporting ATPase; flippase; phospholipid-translocating ATPase
H2O [inside] + ATP [inside] + 1-18:2-2-18:1-phosphatidylcholine [inside] => ADP [inside] + Phosphate [inside] + H+ [inside] + 1-18:2-2-18:1-phosphatidylcholine [outside]
  Mg2+-ATPase, rxn18215; EC 3.6.3.1; dG'0 -6.3 +/- 0.1 kcal/mol (eQuilibrator); MetaCyc 3.6.3.1-RXN; also called ATP phosphohydrolase (phospholipid-flipping); aminophospholipid-transporting ATPase; flippase; phospholipid-translocating ATPase
H2O [inside] + ATP [inside] + 1-18:3-2-18:1-phosphatidylcholine [inside] => ADP [inside] + Phosphate [inside] + H+ [inside] + 1-18:3-2-18:1-phosphatidylcholine [outside]
  Mg2+-ATPase, rxn18216; EC 3.6.3.1; dG'0 -6.3 +/- 0.1 kcal/mol (eQuilibrator); MetaCyc 3.6.3.1-RXN; also called ATP phosphohydrolase (phospholipid-flipping); aminophospholipid-transporting ATPase; flippase; phospholipid-translocating ATPase
H2O [inside] + ATP [inside] + 1-18:3-2-18:2-phosphatidylcholine [inside] => ADP [inside] + Phosphate [inside] + H+ [inside] + 1-18:3-2-18:2-phosphatidylcholine [outside]
  Mg2+-ATPase, rxn18217; EC 3.6.3.1; dG'0 -6.3 +/- 0.1 kcal/mol (eQuilibrator); MetaCyc 3.6.3.1-RXN; also called ATP phosphohydrolase (phospholipid-flipping); aminophospholipid-transporting ATPase; flippase; phospholipid-translocating ATPase
H2O [inside] + ATP [inside] + 1-(9Z-octadecenoyl)-2-(9Z,12Z-octadecadienoyl)-sn-glycero-3-phosphocholine [inside] => ADP [inside] + Phosphate [inside] + H+ [inside] + 1-(9Z-octadecenoyl)-2-(9Z,12Z-octadecadienoyl)-sn-glycero-3-phosphocholine [outside]
  Mg2+-ATPase, rxn18218; EC 3.6.3.1; dG'0 -6.3 +/- 0.1 kcal/mol (eQuilibrator); MetaCyc 3.6.3.1-RXN; also called ATP phosphohydrolase (phospholipid-flipping); aminophospholipid-transporting ATPase; flippase; phospholipid-translocating ATPase
H2O [inside] + ATP [inside] + 1-(9Z-octadecenoyl)-2-(9Z,12Z,15Z-octadecatrienoyl)-sn-glycero-3-phosphocholine [inside] => ADP [inside] + Phosphate [inside] + H+ [inside] + 1-(9Z-octadecenoyl)-2-(9Z,12Z,15Z-octadecatrienoyl)-sn-glycero-3-phosphocholine [outside]
  Mg2+-ATPase, rxn18219; EC 3.6.3.1; dG'0 -6.3 +/- 0.1 kcal/mol (eQuilibrator); MetaCyc 3.6.3.1-RXN; also called ATP phosphohydrolase (phospholipid-flipping); aminophospholipid-transporting ATPase; flippase; phospholipid-translocating ATPase
H2O [inside] + ATP [inside] + 1-(9Z,12Z-octadecadienoyl)-2-(9Z,12Z,15Z-octadecatrienoyl)-sn-glycero-3-phosphocholine [inside] => ADP [inside] + Phosphate [inside] + H+ [inside] + 1-(9Z,12Z-octadecadienoyl)-2-(9Z,12Z,15Z-octadecatrienoyl)-sn-glycero-3-phosphocholine [outside]
  Mg2+-ATPase, rxn18220; EC 3.6.3.1; dG'0 -6.3 +/- 0.1 kcal/mol (eQuilibrator); MetaCyc 3.6.3.1-RXN; also called ATP phosphohydrolase (phospholipid-flipping); aminophospholipid-transporting ATPase; flippase; phospholipid-translocating ATPase
H2O [inside] + ATP [inside] + 1-Hexadecanoyl-2-(9Z-octadecenoyl)-sn-glycero-3-phosphocholine [inside] => ADP [inside] + Phosphate [inside] + H+ [inside] + 1-Hexadecanoyl-2-(9Z-octadecenoyl)-sn-glycero-3-phosphocholine [outside]
  Mg2+-ATPase, rxn18221; EC 3.6.3.1; dG'0 -6.3 +/- 0.1 kcal/mol (eQuilibrator); MetaCyc 3.6.3.1-RXN; also called ATP phosphohydrolase (phospholipid-flipping); aminophospholipid-transporting ATPase; flippase; phospholipid-translocating ATPase
H2O [inside] + ATP [inside] + 1-16:0-2-18:2-phosphatidylcholine [inside] => ADP [inside] + Phosphate [inside] + H+ [inside] + 1-16:0-2-18:2-phosphatidylcholine [outside]
  Mg2+-ATPase, rxn18222; EC 3.6.3.1; dG'0 -6.3 +/- 0.1 kcal/mol (eQuilibrator); MetaCyc 3.6.3.1-RXN; also called ATP phosphohydrolase (phospholipid-flipping); aminophospholipid-transporting ATPase; flippase; phospholipid-translocating ATPase
H2O [inside] + ATP [inside] + 1-16:0-2-18:3-phosphatidylcholine [inside] => ADP [inside] + Phosphate [inside] + H+ [inside] + 1-16:0-2-18:3-phosphatidylcholine [outside]
  Mg2+-ATPase, rxn18223; EC 3.6.3.1; dG'0 -6.3 +/- 0.1 kcal/mol (eQuilibrator); MetaCyc 3.6.3.1-RXN; also called ATP phosphohydrolase (phospholipid-flipping); aminophospholipid-transporting ATPase; flippase; phospholipid-translocating ATPase
H2O [inside] + ATP [inside] + 1,2-dihexadecanoyl-sn-glycero-3-phospho-(1'-sn-glycerol) [inside] => ADP [inside] + Phosphate [inside] + H+ [inside] + 1,2-dihexadecanoyl-sn-glycero-3-phospho-(1'-sn-glycerol) [outside]
  Mg2+-ATPase, rxn18224; EC 3.6.3.1; dG'0 -6.3 +/- 0.1 kcal/mol (eQuilibrator); MetaCyc 3.6.3.1-RXN; also called ATP phosphohydrolase (phospholipid-flipping); aminophospholipid-transporting ATPase; flippase; phospholipid-translocating ATPase
H2O [inside] + ATP [inside] + 1-16:0-2-trans-16:1-phosphatidylglycerol [inside] => ADP [inside] + Phosphate [inside] + H+ [inside] + 1-16:0-2-trans-16:1-phosphatidylglycerol [outside]
  Mg2+-ATPase, rxn18225; EC 3.6.3.1; dG'0 -6.3 +/- 0.1 kcal/mol (eQuilibrator); MetaCyc 3.6.3.1-RXN; also called ATP phosphohydrolase (phospholipid-flipping); aminophospholipid-transporting ATPase; flippase; phospholipid-translocating ATPase
H2O [inside] + ATP [inside] + 1-18:0-2-16:0-phosphatidylglycerol [inside] => ADP [inside] + Phosphate [inside] + H+ [inside] + 1-18:0-2-16:0-phosphatidylglycerol [outside]
  Mg2+-ATPase, rxn18226; EC 3.6.3.1; dG'0 -6.3 +/- 0.1 kcal/mol (eQuilibrator); MetaCyc 3.6.3.1-RXN; also called ATP phosphohydrolase (phospholipid-flipping); aminophospholipid-transporting ATPase; flippase; phospholipid-translocating ATPase
H2O [inside] + ATP [inside] + 1-18:0-2-trans-16:1-phosphatidylglycerol [inside] => ADP [inside] + Phosphate [inside] + H+ [inside] + 1-18:0-2-trans-16:1-phosphatidylglycerol [outside]
  Mg2+-ATPase, rxn18227; EC 3.6.3.1; dG'0 -6.3 +/- 0.1 kcal/mol (eQuilibrator); MetaCyc 3.6.3.1-RXN; also called ATP phosphohydrolase (phospholipid-flipping); aminophospholipid-transporting ATPase; flippase; phospholipid-translocating ATPase
H2O [inside] + ATP [inside] + 1-(9Z-octadecenoyl)-2-hexadecanoyl-sn-glycero-3-phosphate [inside] => ADP [inside] + Phosphate [inside] + H+ [inside] + 1-(9Z-octadecenoyl)-2-hexadecanoyl-sn-glycero-3-phosphate [outside]
  Mg2+-ATPase, rxn18228; EC 3.6.3.1; dG'0 -6.3 +/- 0.1 kcal/mol (eQuilibrator); MetaCyc 3.6.3.1-RXN; also called ATP phosphohydrolase (phospholipid-flipping); aminophospholipid-transporting ATPase; flippase; phospholipid-translocating ATPase
H2O [inside] + ATP [inside] + 1-16:0-2-18:2-phosphatidate [inside] => ADP [inside] + Phosphate [inside] + H+ [inside] + 1-16:0-2-18:2-phosphatidate [outside]
  Mg2+-ATPase, rxn18229; EC 3.6.3.1; dG'0 -6.3 +/- 0.1 kcal/mol (eQuilibrator); MetaCyc 3.6.3.1-RXN; also called ATP phosphohydrolase (phospholipid-flipping); aminophospholipid-transporting ATPase; flippase; phospholipid-translocating ATPase
H2O [inside] + ATP [inside] + 1-(9Z,12Z,15Z-octadecatrienoyl)-2-(7Z, 10Z, 13Z-hexadecatrienoyl)-sn-glycero-3-phosphate [inside] => ADP [inside] + Phosphate [inside] + H+ [inside] + 1-(9Z,12Z,15Z-octadecatrienoyl)-2-(7Z, 10Z, 13Z-hexadecatrienoyl)-sn-glycero-3-phosphate [outside]
  Mg2+-ATPase, rxn18230; EC 3.6.3.1; dG'0 -6.3 +/- 0.1 kcal/mol (eQuilibrator); MetaCyc 3.6.3.1-RXN; also called ATP phosphohydrolase (phospholipid-flipping); aminophospholipid-transporting ATPase; flippase; phospholipid-translocating ATPase
H2O [inside] + ATP [inside] + 1-18:0-2-18:2-phosphatidate [inside] => ADP [inside] + Phosphate [inside] + H+ [inside] + 1-18:0-2-18:2-phosphatidate [outside]
  Mg2+-ATPase, rxn18231; EC 3.6.3.1; dG'0 -6.3 +/- 0.1 kcal/mol (eQuilibrator); MetaCyc 3.6.3.1-RXN; also called ATP phosphohydrolase (phospholipid-flipping); aminophospholipid-transporting ATPase; flippase; phospholipid-translocating ATPase
H2O [inside] + ATP [inside] + 1,2-(9Z-octadecenoyl)-sn-glycero-3-phosphate [inside] => ADP [inside] + Phosphate [inside] + H+ [inside] + 1,2-(9Z-octadecenoyl)-sn-glycero-3-phosphate [outside]
  Mg2+-ATPase, rxn18232; EC 3.6.3.1; dG'0 -6.3 +/- 0.1 kcal/mol (eQuilibrator); MetaCyc 3.6.3.1-RXN; also called ATP phosphohydrolase (phospholipid-flipping); aminophospholipid-transporting ATPase; flippase; phospholipid-translocating ATPase
H2O [inside] + ATP [inside] + 1-18:0-2-18:3-phosphatidate [inside] => ADP [inside] + Phosphate [inside] + H+ [inside] + 1-18:0-2-18:3-phosphatidate [outside]
  Mg2+-ATPase, rxn18233; EC 3.6.3.1; dG'0 -6.3 +/- 0.1 kcal/mol (eQuilibrator); MetaCyc 3.6.3.1-RXN; also called ATP phosphohydrolase (phospholipid-flipping); aminophospholipid-transporting ATPase; flippase; phospholipid-translocating ATPase
H2O [inside] + ATP [inside] + 1-(9Z-octadecenoyl)-2-(9Z, 12Z-octadecadienoyl)-sn-glycero-3-phosphate [inside] => ADP [inside] + Phosphate [inside] + H+ [inside] + 1-(9Z-octadecenoyl)-2-(9Z, 12Z-octadecadienoyl)-sn-glycero-3-phosphate [outside]
  Mg2+-ATPase, rxn18234; EC 3.6.3.1; dG'0 -6.3 +/- 0.1 kcal/mol (eQuilibrator); MetaCyc 3.6.3.1-RXN; also called ATP phosphohydrolase (phospholipid-flipping); aminophospholipid-transporting ATPase; flippase; phospholipid-translocating ATPase
H2O [inside] + ATP [inside] + 1,2-(9Z, 12Z-octadecadienoyl)-sn-glycero-3-phosphate [inside] => ADP [inside] + Phosphate [inside] + H+ [inside] + 1,2-(9Z, 12Z-octadecadienoyl)-sn-glycero-3-phosphate [outside]
  Mg2+-ATPase, rxn18235; EC 3.6.3.1; dG'0 -6.3 +/- 0.1 kcal/mol (eQuilibrator); MetaCyc 3.6.3.1-RXN; also called ATP phosphohydrolase (phospholipid-flipping); aminophospholipid-transporting ATPase; flippase; phospholipid-translocating ATPase
H2O [inside] + ATP [inside] + 1-(9Z-octadecenoyl)-2-(9Z,12Z,15Z-octadecatrienoyl)-sn-glycero-3-phosphate [inside] => ADP [inside] + Phosphate [inside] + H+ [inside] + 1-(9Z-octadecenoyl)-2-(9Z,12Z,15Z-octadecatrienoyl)-sn-glycero-3-phosphate [outside]
  Mg2+-ATPase, rxn18236; EC 3.6.3.1; dG'0 -6.3 +/- 0.1 kcal/mol (eQuilibrator); MetaCyc 3.6.3.1-RXN; also called ATP phosphohydrolase (phospholipid-flipping); aminophospholipid-transporting ATPase; flippase; phospholipid-translocating ATPase
H2O [inside] + ATP [inside] + 1-(9Z,12Z-octadecadienoyl)-2-(9Z,12Z,15Z-octadecatrienoyl)-sn-glycero-3-phosphate [inside] => ADP [inside] + Phosphate [inside] + H+ [inside] + 1-(9Z,12Z-octadecadienoyl)-2-(9Z,12Z,15Z-octadecatrienoyl)-sn-glycero-3-phosphate [outside]
  Mg2+-ATPase, rxn18237; EC 3.6.3.1; dG'0 -6.3 +/- 0.1 kcal/mol (eQuilibrator); MetaCyc 3.6.3.1-RXN; also called ATP phosphohydrolase (phospholipid-flipping); aminophospholipid-transporting ATPase; flippase; phospholipid-translocating ATPase
H2O [inside] + ATP [inside] + 1,2-(9Z, 12Z,15Z-octadecatrienoyl)-sn-glycero-3-phosphate [inside] => ADP [inside] + Phosphate [inside] + H+ [inside] + 1,2-(9Z, 12Z,15Z-octadecatrienoyl)-sn-glycero-3-phosphate [outside]
  Mg2+-ATPase, rxn18238; EC 3.6.3.1; dG'0 -6.3 +/- 0.1 kcal/mol (eQuilibrator); MetaCyc 3.6.3.1-RXN; also called ATP phosphohydrolase (phospholipid-flipping); aminophospholipid-transporting ATPase; flippase; phospholipid-translocating ATPase